Pathway: cell wall polysaccharide biosynthesis
Organism: Bacillus cereus (strain ATCC 14579 / DSM 31 / CCUG 7414 / JCM 2152 / NBRC 15305 / NCIMB 9373 / NCTC 2599 / NRRL B-3711)

Class: Cell wall biogenesis

Member: L-glutamate:UDP-4-keto-6-deoxy-HexNAc C''-4-aminotransferase, gene pat (BC_5273), UniProt Q814Z4, EC 2.6.1.92
  UDP-2-acetamido-2,6-dideoxy-alpha-D-xylo-hex-4-ulose + L-glutamate => UDP-2-acetamido-4-amino-2,4,6-trideoxy-alpha-D-galactose + 2-oxoglutarate [RHEA:82315] PMID:25368324
  UDP-4-amino-alpha-D-fucose + 2-oxoglutarate = UDP-4-dehydro-6-deoxy-alpha-D-glucose + L-glutamate [RHEA:82787] PMID:25368324
  UDP-4-amino-4-deoxy-beta-L-arabinose + 2-oxoglutarate = UDP-beta-L-threo-pentopyranos-4-ulose + L-glutamate [RHEA:24710] PMID:25368324
  UDP-4-amino-4,6-dideoxy-N-acetyl-beta-L-altrosamine + 2-oxoglutarate = UDP-2-acetamido-2,6-dideoxy-beta-L-arabino-hex-4-ulose + L-glutamate [RHEA:31767] PMID:25368324
  Cofactors: pyridoxal 5'-phosphate
  Regulation: Activity is reduced by L-glutamate analogs, including L-alanine, citrulline, GABA, L-glutamine, and L-tryptophan, and by cofactor analogs, including pyridoxal and pyridoxal amine.
  Function: Aminotransferase involved in the synthesis of cell surface polysaccharides (PubMed:25368324). Catalyzes the transfer of the primary amino group of L-glutamate to C-4'' of UDP-2-acetamido-2,6-dideoxy-alpha-D-xylo-hex-4-ulose (UDP-4-keto-6-deoxy-HexNAc) to form UDP-2-acetamido-4-amino-2,4,6-trideoxy-alpha-D-galactose (UDP-4-amino-FucNAc) and 2-oxoglutarate (PubMed:25368324). Also converts UDP-4-keto-6-deoxy-D-glucose, UDP-4-keto-D-xylose and UDP-4-keto-6-deoxy-L-AltNAc to their corresponding UDP-4-amino-sugars (PubMed:25368324). Is specific to L-glutamate (PubMed:25368324). Marginal activity is observed with L-alanine and L-glutamine, but no activity is detected with gamma-aminobutyric acid (GABA) or L-tryptophan (PubMed:25368324).
  Evidence for the pathway: curator inference (PMID:25368324)
Member: UDP-2-acetamido-4-amino-2,4,6-trideoxy-alpha-D-galactose--2-oxoglutarate ligase, gene pyl (BC_5272), UniProt Q814Z5, EC 6.3.2.65
  UDP-2-acetamido-4-amino-2,4,6-trideoxy-alpha-D-galactose + 2-oxoglutarate + ATP => UDP-yelosamine + ADP + phosphate + H(+) [RHEA:82311] PMID:25368324
  UDP-4-amino-alpha-D-fucose + 2-oxoglutarate + ATP = UDP-yelose + ADP + phosphate + H(+) [RHEA:82775] PMID:25368324
  UDP-4-amino-4-deoxy-beta-L-arabinose + 2-oxoglutarate + ATP = UDP-aravonose + ADP + phosphate + H(+) [RHEA:82779] PMID:25368324
  UDP-4-amino-4,6-dideoxy-N-acetyl-beta-L-altrosamine + 2-oxoglutarate + ATP = UDP-solosamine + ADP + phosphate + H(+) [RHEA:82783] PMID:25368324
  Cofactors: Mg(2+), Mn(2+)
  Regulation: Activity is reduced by 2-oxoglutarate analogs, including oxalate, isocitric acid, oxaloacetic acid, succinic acid, malonic acid, DL-malic acid and pyruvic acid.
  Function: ATP-grasp enzyme involved in the synthesis of cell surface polysaccharides (PubMed:25368324). Catalyzes the addition of 2-oxoglutarate to the 4-amino moiety of UDP-2-acetamido-4-amino-2,4,6-trideoxy-alpha-D-galactose (UDP-4-amino-FucNAc) to form UDP-yelosamine and ADP (PubMed:25368324). Is also able to ligate 2-oxoglutarate to other 4-amino-sugar derivatives to form UDP-yelose, UDP-aravonose and UDP-solosamine (PubMed:25368324).
  Evidence for the pathway: curator inference (PMID:25368324)
